Organism: Alkalilimnicola ehrlichii (strain ATCC BAA-1101 / DSM 17681 / MLHE-1)

Sub-pathway: succinate from succinyl-CoA (ligase route)
Step 1 of 1: Succinate--CoA ligase [ADP-forming] subunit beta, gene sucC (Mlg_2547), UniProt Q0A5K0, EC 6.2.1.5
  succinyl-CoA + ADP + phosphate => succinate + ATP + CoA [RHEA:17661]
  succinyl-CoA + GDP + phosphate => GTP + succinate + CoA [RHEA:22120]
  Cofactors: Mg(2+)
  Evidence for the pathway: by sequence model

Pathway: tricarboxylic acid cycle (carbohydrate metabolism) in Alkalilimnicola ehrlichii (strain ATCC BAA-1101 / DSM 17681 / MLHE-1).
